Text mining of the figure suggests these Homo sapiens genes: CCND1, CDK6, CDK4, BAX

Caption: Schematic showing the role of Nm23-H1 in cell cycle regulation and apoptosis. A Hypothetical model shows the putative mechanisms for Nm23-H1 induced cell cycle arrest and subsequent apoptosis in p53 dependent pathway.
Paper: Nm23-H1 can induce cell cycle arrest and apoptosis in B cells. Tathagata Choudhuri, et al. Cancer Biol Ther. ;9(12):1065-1078. PMC5965688, F8
Pathway figure: Nm23-H1 in cell cycle regulation and apoptosis
